One subsystem of iEC55989_1330, a genome-scale metabolic model of Escherichia coli 55989: 11 reactions and 28 genes.

1. Acetate kinase, EC 2.7.2.15, 2.7.2.1
   Acetate + ATP <-> Acetyl phosphate + ADP  (cytosol)
   Genes: tdcD or ackA or purT

2. Phosphotransacetylase, EC 2.3.1.8
   Acetyl-CoA + Phosphate <-> Acetyl phosphate + CoA  (cytosol)
   Genes: pta or eutI

3. Acetyl-CoA synthetase, EC 6.2.1.1
   Acetate + ATP + CoA -> Acetyl-CoA + AMP + Diphosphate  (cytosol)
   Genes: acs

4. Acetaldehyde dehydrogenase (acetylating), EC 1.2.1.10
   Acetaldehyde + CoA + NAD+ <-> Acetyl-CoA + H+ + NADH  (cytosol)
   Genes: mhpF or adhE

5. Pyruvate synthase
   CoA + 2 Flavodoxin semi oxidized + Pyruvate <-> Acetyl-CoA + CO2 + 2 Flavodoxin reduced + H+  (cytosol)
   Genes: (fldA and ydbK) or (fldB and ydbK)

6. Alcohol dehydrogenase (ethanol), EC 1.1.1.71, 1.1.1.1
   Ethanol + NAD+ <-> Acetaldehyde + H+ + NADH  (cytosol)
   Genes: adhP or adhE or frmA

7. D-lactate dehydrogenase, EC 1.1.1.28
   D-Lactate + NAD+ <-> H+ + NADH + Pyruvate  (cytosol)
   Genes: dld or ldhA

8. Pyruvate formate lyase, EC 2.3.1.54
   CoA + Pyruvate -> Acetyl-CoA + Formate  (cytosol)
   Genes: (pflA and tdcE) or (pflD and pflC) or ((pflA and tdcE) and yfiD)

9. Formate-hydrogen lyase
   Formate + H+ -> CO2 + Hydrogen  (cytosol)
   Genes: fdhF and hycG and hycF and hyfG and hycD and hycC and hycB Closed in the default model.

10. Pyruvate flavodoxin oxidoreductase, EC 1.2.7.-, 1.2.7.1
   CoA + Flavodoxin (oxidized) - obsolete + H+ + Pyruvate -> Acetyl-CoA + CO2 + Flavodoxin (reduced) - obsolete  (cytosol)
   Genes: (fldA and ydbK) or (fldB and ydbK)

11. Oxaloacetate decarboxylase, EC 4.1.1.3, 1.1.1.38, 1.1.1.40
   H+ + Oxaloacetate -> CO2 + Pyruvate  (cytosol)
   Genes: eda

Subsystem: Pyruvate Metabolism